Pathway: peptidoglycan biosynthesis
Organism: Cereibacter sphaeroides (strain ATCC 17025 / ATH 2.4.3) (Rhodobacter sphaeroides)

Class: Cell wall biogenesis

Member: D-alanine--D-alanine ligase, gene ddl (Rsph17025_0697), UniProt A4WQD9, EC 6.3.2.4
  2 D-alanine + ATP = D-alanyl-D-alanine + ADP + phosphate + H(+) [RHEA:11224]
  Cofactors: Mg(2+), Mn(2+)
  Location: Cytoplasm
  Evidence for the pathway: by sequence model
Member: Phospho-N-acetylmuramoyl-pentapeptide-transferase, gene mraY (Rsph17025_0688), UniProt A4WQD0, EC 2.7.8.13
  UDP-N-acetyl-alpha-D-muramoyl-L-alanyl-gamma-D-glutamyl-meso-2,6-diaminopimeloyl-D-alanyl-D-alanine + di-trans,octa-cis-undecaprenyl phosphate = di-trans,octa-cis-undecaprenyl diphospho-N-acetyl-alpha-D-muramoyl-L-alanyl-D-glutamyl-meso-2,6-diaminopimeloyl-D-alanyl-D-alanine + UMP [RHEA:28386]
  Cofactors: Mg(2+)
  Location: Cell inner membrane; Multi-pass membrane protein
  Function: Catalyzes the initial step of the lipid cycle reactions in the biosynthesis of the cell wall peptidoglycan: transfers peptidoglycan precursor phospho-MurNAc-pentapeptide from UDP-MurNAc-pentapeptide onto the lipid carrier undecaprenyl phosphate, yielding undecaprenyl-pyrophosphoryl-MurNAc-pentapeptide, known as lipid I.
  Evidence for the pathway: by sequence model
Member: UDP-N-acetylglucosamine 1-carboxyvinyltransferase, gene murA (Rsph17025_0591), UniProt A4WQ33, EC 2.5.1.7
  phosphoenolpyruvate + UDP-N-acetyl-alpha-D-glucosamine = UDP-N-acetyl-3-O-(1-carboxyvinyl)-alpha-D-glucosamine + phosphate [RHEA:18681]
  Location: Cytoplasm
  Function: Cell wall formation. Adds enolpyruvyl to UDP-N-acetylglucosamine.
  Evidence for the pathway: by sequence model
Member: UDP-N-acetylenolpyruvoylglucosamine reductase, gene murB (Rsph17025_0696), UniProt A4WQD8, EC 1.3.1.98
  UDP-N-acetyl-alpha-D-muramate + NADP(+) = UDP-N-acetyl-3-O-(1-carboxyvinyl)-alpha-D-glucosamine + NADPH + H(+) [RHEA:12248]
  Cofactors: FAD
  Location: Cytoplasm
  Function: Cell wall formation.
  Evidence for the pathway: by sequence model
Member: UDP-N-acetylmuramate--L-alanine ligase, gene murC (Rsph17025_0694), UniProt A4WQD6, EC 6.3.2.8
  UDP-N-acetyl-alpha-D-muramate + L-alanine + ATP = UDP-N-acetyl-alpha-D-muramoyl-L-alanine + ADP + phosphate + H(+) [RHEA:23372]
  Location: Cytoplasm
  Function: Cell wall formation.
  Evidence for the pathway: by sequence model
Member: UDP-N-acetylmuramoylalanine--D-glutamate ligase, gene murD (Rsph17025_0690), UniProt A4WQD2, EC 6.3.2.9
  UDP-N-acetyl-alpha-D-muramoyl-L-alanine + D-glutamate + ATP = UDP-N-acetyl-alpha-D-muramoyl-L-alanyl-D-glutamate + ADP + phosphate + H(+) [RHEA:16429]
  Location: Cytoplasm
  Function: Cell wall formation. Catalyzes the addition of glutamate to the nucleotide precursor UDP-N-acetylmuramoyl-L-alanine (UMA).
  Evidence for the pathway: by sequence model
Member: UDP-N-acetylglucosamine--N-acetylmuramyl-(pentapeptide) pyrophosphoryl-undecaprenol N-acetylglucosamine transferase, gene murG (Rsph17025_0693), UniProt A4WQD5, EC 2.4.1.227
  di-trans,octa-cis-undecaprenyl diphospho-N-acetyl-alpha-D-muramoyl-L-alanyl-D-glutamyl-meso-2,6-diaminopimeloyl-D-alanyl-D-alanine + UDP-N-acetyl-alpha-D-glucosamine = di-trans,octa-cis-undecaprenyl diphospho-[N-acetyl-alpha-D-glucosaminyl-(1->4)]-N-acetyl-alpha-D-muramoyl-L-alanyl-D-glutamyl-meso-2,6-diaminopimeloyl-D-alanyl-D-alanine + UDP + H(+) [RHEA:31227]
  Location: Cell inner membrane; Peripheral membrane protein; Cytoplasmic side
  Evidence for the pathway: by sequence model
Member: Glutamate racemase, gene murI (Rsph17025_0897), UniProt A4WQY6, EC 5.1.1.3
  L-glutamate = D-glutamate [RHEA:12813]
  Function: Provides the (R)-glutamate required for cell wall biosynthesis.
  Evidence for the pathway: by sequence model
